Signaling pathways of different amino acids in intestinal inflammation
Functions and Signaling Pathways of Amino Acids in Intestinal Inflammation. Fang He, et al. Biomed Res Int. 2018;2018:9171905. PMC5846438, F2

Specific signaling pathways of different amino acids in intestinal inflammation are showed. Thr, His, Arg, Leu, Asn, Cys, Gln, Met, and Gly inhibit NF-κB signaling pathway to ameliorate intestinal inflammation. Thr, Arg, Leu, Asn, Trp, Gln, and Ile inhibit MAPK signaling pathway to relieve intestinal inflammation; Leu, Ile, and Val activate GCN2 pathway to improve intestinal inflammation. Tyr, Lys, Trp, Val, and Phe activate CaSR pathway to attenuate intestinal inflammation. NEAAs, Thr, Gln, Leu, Cys, and Trp may promote intestinal inflammation through activating mTOR. Trp reduces intestinal inflammation via activating ACE2 pathway; Cys decreases intestinal inflammation through activating Nrf2 signaling pathway. Arg decreases intestinal inflammation by iNOS signaling pathway.

Possible Homo sapiens genes, matched automatically to the figure's text: ACE2, CASR, MTOR
Possible Mus musculus genes, matched automatically to the figure's text: Ace2, Casr, Mtor, Apk
